SBDSP1 (Homo sapiens): relations recorded in Comparative Toxicogenomics Database
This database curates links between chemicals and genes. Its gene-to-gene pairs are inferred by rule, often only because both genes are linked to the same chemical, so the cited papers may not show a direct effect.

SBDSP1 has its state changed by AQP7 [PMID 11972053, 32406909]; AQP9 [PMID 11972053, 19341753, 32406909]; AS3MT [PMID 28537708, 32406909]; CTSL [PMID 23968587, 32406909]; GSTO1 [PMID 16930657, 32406909]; PNP [PMID 12928150, 19248796, 32406909]; SLCO1B1 [PMID 16479312, 32406909].
SBDSP1 is affected by 17beta-estradiol [PMID 31614463]; Lactic Acid [PMID 30851411]; acrylamide [PMID 32763439]; aristolochic acid A [PMID 33212167]; arsenite(3-) [PMID 32406909]; bisphenol A [PMID 30903817]; butanal [PMID 26079696]; cisplatin [PMID 27594783]; dicrotophos [PMID 28302478]; sodium arsenite [PMID 34032870].
SBDSP1 is in a complex with G3BP1.